arsenous acid
Rattus norvegicus, Comparative Toxicogenomics Database, MeSH C032793

Interactions in context:
- AS3MT protein affects the metabolism of arsenous acid (PMID 15606138)
- Glutathione affects the reaction [AS3MT protein affects the metabolism of arsenous acid] (PMID 15606138)
